Organism: Schizosaccharomyces pombe
Source: Gene Ontology annotations (PomBase)

Activated targets (2):
- lcb2 (SPAC21E11.08), serine palmitoyltransferase Lcb2: target of enzyme activator activity, orthology
- lcb1 (SPBC18E5.02c), serine palmitoyl transferase A subunit: target of enzyme activator activity, orthology

Protein: tsc3
Regulator gene: SPAC23A1.05, serine palmitoyl transferase A subunit
